L-asparagine biosynthesis in Methanocaldococcus jannaschii (strain ATCC 43067 / DSM 2661 / JAL-1 / JCM 10045 / NBRC 100440) (Methanococcus jannaschii)

Class: Amino-acid biosynthesis

Sub-pathway: L-asparagine from L-aspartate (L-Gln route)
Step 1 of 1: Putative asparagine synthetase [glutamine-hydrolyzing] 2, gene MJ1056, UniProt Q58456, EC 6.3.5.4
  L-aspartate + L-glutamine + ATP + H2O = L-asparagine + L-glutamate + AMP + diphosphate + H(+) [RHEA:12228]
Step 1 of 1: Putative asparagine synthetase [glutamine-hydrolyzing] 1, gene MJ1116, UniProt Q58516, EC 6.3.5.4
  L-aspartate + L-glutamine + ATP + H2O = L-asparagine + L-glutamate + AMP + diphosphate + H(+) [RHEA:12228]
